Cfap144 (MGI:MGI:1922679)
Organism: Mus musculus
Type: Gene Ontology causal activity model

Annotated activities:
- Cfap144 has no recorded biological process [no data found: GO_REF:0000015]
- Cfap144 has protein binding; input Nup93 [physical interaction: PMID 30279523]
Other statements:
- Cfap144 (located in centrosome) [direct assay: PMID 30279523]